CBT1 (SGD:S000001691)
Organism: Saccharomyces cerevisiae S288C
Type: Gene Ontology causal activity model

Annotated activities:
- CBT1 acts in mRNA stabilization [PMID 16118200]
- CBT1 acts in cytochrome complex assembly [PMID 9339340]
- CBT1 has no recorded molecular function [GO_REF:0000015]
- CBT1 acts in mRNA processing [PMID 9339340]
Other statements:
- CBT1 (located in mitochondrion) [PMID 14562095]